GDH3 (SGD:S000000058)
GO-CAM causal activity model. Organism: Saccharomyces cerevisiae S288C.

Annotated activities:
- GDH3 has L-glutamate dehydrogenase (NADP+) activity [direct assay: PMID 11562373]
- GDH3 acts in L-glutamate biosynthetic process [mutant phenotype: PMID 9287019]
Other statements:
- GDH3 (located in mitochondrion) [high throughput direct assay: PMID 16823961]
- GDH3 (located in nucleus) [direct assay: PMID 4126]
- L-glutamate dehydrogenase (NADP+) activity